EEF1AKMT1 (Homo sapiens): relations recorded in Comparative Toxicogenomics Database
Gene-to-gene relations here were derived automatically, often by joining two papers through a shared chemical. They need not mean that one gene acts on the other.

EEF1AKMT1 has its expression controlled by INS [PMID 28628672].
EEF1AKMT1 has its state changed by ABCC1 [PMID 12018890, 23052202, 26598702]; AQP9 [PMID 15336539, 16968895, 19100828, 23563754, 25953102, 26598702]; CSF3 [PMID 22940758, 26598702]; SLC2A1 [PMID 17064664, 26598702].
EEF1AKMT1 is affected by 3-isobutyl-1-methyl-7H-xanthine [PMID 28628672]; Arsenic Trioxide [PMID 26598702]; FR900359 [PMID 37730182]; aflatoxin B1 [PMID 30157460]; all-trans-retinoic acid [PMID 33167477]; atrazine [PMID 22378314]; benzoates [PMID 29472718]; bisphenol A [PMID 28628672]; caffeine [PMID 35688186]; copper(II) sulfate [PMID 19549813]; cyclosporin A [PMID 20106945, 25562108]; dexamethasone [PMID 28628672]; dicrotophos [PMID 28302478]; dimethyl sulfoxide [PMID 24834073]; dioxygen [PMID 24236059]; indometacin [PMID 28628672]; quercetin [PMID 21632981]; sunitinib [PMID 31533062]; temozolomide [PMID 31758290]; urethane [PMID 28818685]; valproic acid [PMID 29154799].